Reaction: NADH + a 2-methyl branched 2,3,4-saturated fatty acid = a 2-methyl branched 2,3,4-saturated fatty aldehyde + NAD(+) + H2O
Not balanced or not checked.
Compounds:
- NADH (MNXM10; chebi:57945), C21H27N7O14P2, charge -2, SMILES NC(=O)C1=CN([C@@H]2O[C@H](COP(=O)([O-])OP(=O)([O-])OC[C@H]3O[C@@H](N4C=NC5=C4N=CN=C5N)[C@H](O)[C@@H]3O)[C@@H](O)[C@H]2O)C=CC1
- a 2-methyl branched 2,3,4-saturated fatty acid (MNXM114475; metacycM:2-Me-Branched-234-Sat-FA), C5H8O2*, charge -1, SMILES [*]CCC(C)C(=O)[O-]
- a 2-methyl branched 2,3,4-saturated fatty aldehyde (MNXM114476; metacycM:2-Me-Branched-234-Sat-FALD), C5H9O*, charge 0, SMILES [*]CCC(C)C=O
- NAD(+) (MNXM8; chebi:57540), C21H26N7O14P2, charge -1, SMILES NC(=O)C1=CC=C[N+]([C@@H]2O[C@H](COP(=O)([O-])OP(=O)([O-])OC[C@H]3O[C@@H](N4C=NC5=C4N=CN=C5N)[C@H](O)[C@@H]3O)[C@@H](O)[C@H]2O)=C1
- H2O (WATER; mnx:WATER), H2O, charge 0, SMILES [H]O[H]

The same reaction in each source database:
- MetaCyc: a 2-methyl branched 2,3,4-saturated fatty aldehyde + NAD+ + H2O => a 2-methyl branched 2,3,4-saturated fatty acid + NADH + 2 H+
- ModelSEED: H2O + NAD + 2-Me-Branched-234-Sat-FALD = NADH + 2 H+ + 2-Me-Branched-234-Sat-FA

Names: fatty aldehyde dehydrogenase; aldehyde dehydrogenase (NAD(+))
EC numbers: 1.2.1.3 (aldehyde dehydrogenase (NAD(+)))
Source identifiers: MetaCyc RXN66-472, ModelSEED rxn41658
MetaNetX MNXR123743
